Regulatory module: Module M27: response to heat
Species: Mycobacterium tuberculosis H37Rv
Database: Abasy Atlas
Enriched processes: response to heat (GO:0009408, q = 3.3e-02)
Method: natural decomposition of the regulatory network into locally independent modules

Genes:
- Rv0385: monooxygenase
- clpB: chaperone protein ClpB
- dnaK: chaperone protein DnaK
- hspR: heat shock protein transcriptional repressor HspR
- nirB: nitrite reductase large subunit NirB
